SNX20 (Homo sapiens): relations recorded in Comparative Toxicogenomics Database
This database curates links between chemicals and genes. Its gene-to-gene pairs are inferred by rule, often only because both genes are linked to the same chemical, so the cited papers may not show a direct effect.

SNX20 has its state changed by CXCL8 [PMID 25435355, 28238931]; HSPA1A [PMID 25435355, 31730894].
SNX20 is affected by Aflatoxin B2 alpha [PMID 30157460]; benzo[a]pyrene [PMID 25435355, 27901495]; methyl methanesulfonate [PMID 23649840]; nickel atom [PMID 25583101]; valproic acid [PMID 29154799].